# NSMCE2
Organism: Homo sapiens
Identifier: Q96MF7
Protein name: E3 SUMO-protein ligase NSE2

Regulation collected from pathway and interaction resources:
IRF1 (Interferon regulatory factor 1) activates NSMCE2 [SPIKE; PMID 19129219]
AR (Androgen receptor) regulates transcription of NSMCE2 [HTRIdb; PMID 20610535]
FOXP3 (Forkhead box protein P3) regulates transcription of NSMCE2 [HTRIdb; PMID 20554955]
Binding partners, no direction known: TXLNA [HuRI, IntAct; PMID 25416956, 32296183]

Intercellular roles and location: intracellular